(top) Proposed biosynthetic pathway for the conversion of GDP-d-glycero-Alpha-d-manno-heptose (1) to GDP-d-glycero-Beta-l-gluco-heptose (4) in C
Structural Analysis of Cj1427, an Essential NAD-dependent Dehydrogenase for the Biosynthesis of the Heptose Residues in the Capsular Polysaccharides of Campylobacter jejuni. Jamison P. Huddleston, et al. Biochemistry. ;59(13):1314-1327. PMC7509852, S2

(top) Proposed biosynthetic pathway for the conversion of GDP-d-glycero-α-d-manno-heptose (1) to GDP-d-glycero-β-l-gluco-heptose (4) in C. jejuni (). (bottom) Previously reported reaction catalyzed by Cj1427 from C. jejuni ().
